Pathway figure: Gotta Go Slow: Two Evolutionarily Distinct Annelids Retain a Common Hedgehog Pathway Composition, Outlining Its Pan-Bilaterian Core
Paper: Gotta Go Slow: Two Evolutionarily Distinct Annelids Retain a Common Hedgehog Pathway Composition, Outlining Its Pan-Bilaterian Core. Sofia Platova, et al. Int J Mol Sci. 2022 Nov;23(22):14312. PMC9695228, F11
Candidate Homo sapiens genes, from OCR of the figure and alias matching: SMO, GRK2, SUFU, KIF27, GSK3B, GAS1, CDON, BOC

Caption: The predicted scheme of the Hedgehog signaling pathway in annelids. The grey dashed line delineates the primary cilium, which may participate in Hh signaling in annelids. The putative signaling participants (compared with these proteins’ functions in other animals) are encircled by red dashed lines.
